# C1a-C1b:*-O1a:C8y-C5a; C4a-C1b:O4a+*-*+O2b:C8y-C1c; C8y-C1c:*-*:C8y+C8y+O1a-C1c+C5a+O1a; C8y-C1c:C8y+*-*+O1a:C4a+C8y-C1b+C1c; C8y-C5a:N5x+*-*+O5a:C1a+C8y-C1b+C1c
KEGG reaction class RC03043 (atom-type changes at the reaction centre, the different atoms and the matched atoms)

Substrate-product pairs
  Pyridoxal phosphate / D-Ribulose 5-phosphate

Reactions
  D-Glyceraldehyde 3-phosphate + D-Ribulose 5-phosphate + L-Glutamine <=> Pyridoxal phosphate + L-Glutamate + Orthophosphate + 3 H2O (R07456)

Orthologs
  pyridoxal 5'-phosphate synthase pdxS subunit [EC:4.3.3.6] (K06215)
  pyridoxal 5'-phosphate synthase pdxT subunit [EC:4.3.3.6] (K08681)
